1,8-Dihydroxypyrene
KEGG compound C18264
Also called: 1,8-Pyrenediol

[Properties]
* Formula: C16H10O2
* Exact mass: 234.0681
* Mol weight: 234.25

[Reactions]
* 1-Hydroxypyrene-7,8-oxide <=> 1,8-Dihydroxypyrene (R09175)
* 1,8-Dihydroxypyrene <=> Pyrene-1,8-dione (R09176)

[Pathways]
* Polycyclic aromatic hydrocarbon degradation (map00624)
* Microbial metabolism in diverse environments (map01120)

[Cross-references]
* CAS: 78078-85-0
* PubChem: 103061446
